Curated chemical-gene interactions, Comparative Toxicogenomics Database
Organism: Penaeus vannamei

The compound results in increased expression of mRNA:
- SOD2 (PMID 18023207)

Compound: beta-1,3-glucan (MeSH C033363)
